egr1 (ZFIN:ZDB-GENE-980526-320)
GO-CAM causal activity model. Organism: Danio rerio.

Annotated activities:
- egr1 acts causally upstream of or within retina development in camera-type eye [mutant phenotype: PMID 30924555]
- egr1 acts causally upstream of or within embryonic viscerocranium morphogenesis [mutant phenotype: PMID 23209659]
- egr1 acts causally upstream of or within embryonic retina morphogenesis in camera-type eye [mutant phenotype: PMID 23405257]
- egr1 acts causally upstream of or within camera-type eye development [mutant phenotype: PMID 17110908]
- egr1 acts causally upstream of or within glial cell development [mutant phenotype: PMID 30924555]